MNXR194212: N-acetylglucosaminide alpha-(2,6)-sialyltransferase

Reaction: CMP (MNXM1103302) + an alpha-Neu5Ac-(2->3)-beta-D-Gal-(1->3)-[alpha-Neu5Ac-(2->6)]-beta-D-GalNAc derivative (MNXM742128) = CMP-N-acetyl-beta-neuraminate (MNXM1103953) + an N-acetyl-alpha-neuraminyl-(2->3)-beta-D-galactosyl-(1->3)-N-acetyl-beta-D-galactosaminyl derivative (MNXM734032)
Not balanced or not checked.
Compounds:
- CMP (MNXM1103302; chebi:60377), C9H12N3O8P, charge -2, SMILES NC1=NC(=O)N([C@@H]2O[C@H](COP(=O)([O-])[O-])[C@@H](O)[C@H]2O)C=C1
- an alpha-Neu5Ac-(2->3)-beta-D-Gal-(1->3)-[alpha-Neu5Ac-(2->6)]-beta-D-GalNAc derivative (MNXM742128; chebi:137942), C36H56N3O27*, charge -2, SMILES [*]O[C@@H]1O[C@H](CO[C@]2(C(=O)[O-])C[C@H](O)[C@@H](NC(C)=O)[C@H]([C@H](O)[C@H](O)CO)O2)[C@H](O)[C@H](O[C@@H]2O[C@H](CO)[C@H](O)[C@H](O[C@]3(C(=O)[O-])C[C@H](O)[C@@H](NC(C)=O)[C@H]([C@H](O)[C@H](O)CO)O3)[C@H]2O)[C@H]1NC(C)=O
- CMP-N-acetyl-beta-neuraminate (MNXM1103953; chebi:57812), C20H29N4O16P, charge -2, SMILES CC(=O)N[C@H]1[C@H]([C@H](O)[C@H](O)CO)O[C@](OP(=O)([O-])OC[C@H]2O[C@@H](N3C=CC(N)=NC3=O)[C@H](O)[C@@H]2O)(C(=O)[O-])C[C@@H]1O
- an N-acetyl-alpha-neuraminyl-(2->3)-beta-D-galactosyl-(1->3)-N-acetyl-beta-D-galactosaminyl derivative (MNXM734032; chebi:136589), C25H40N2O19*, charge -1, SMILES [*]O[C@@H]1O[C@H](CO)[C@H](O)[C@H](O[C@@H]2O[C@H](CO)[C@H](O)[C@H](O[C@]3(C(=O)[O-])C[C@H](O)[C@@H](NC(C)=O)[C@H]([C@H](O)[C@H](O)CO)O3)[C@H]2O)[C@H]1NC(C)=O
EC numbers: 2.4.3.10 (N-acetylglucosaminide alpha-(2,6)-sialyltransferase)

The same reaction in each source database:
- Rhea 64148: an N-acetyl-alpha-neuraminyl-(2->3)-beta-D-galactosyl-(1->3)-N-acetyl-beta-D-galactosaminyl derivative + CMP-N-acetyl-beta-neuraminate = an alpha-Neu5Ac-(2->3)-beta-D-Gal-(1->3)-[alpha-Neu5Ac-(2->6)]-beta-D-GalNAc derivative + CMP + H(+)
